Text mining of the figure suggests these Homo sapiens genes: CXCR1, XK, NLRP1, HYCC1, RYR1

Caption: The catalytic role of cyanide is shown in blue. Results of labeled experiments are shown by the position of red carbons. This mechanism accounts for the primary pathway to tartrates, in which oxalate and tartrates are formed in a 1:1 ratio.
Paper: Production of Tartrates by Cyanide-Mediated Dimerization of Glyoxylate: A Potential Abiotic Pathway to the Citric Acid Cycle. Christopher Butch, et al. J Am Chem Soc. 2013 Sep 11;135(36):13440-13445. PMC3777280, SF3
Pathway figure: Production of Tartrates by Cyanide-Mediated Dimerization of Glyoxylate: A Potential Abiotic Pathway to the Citric Acid Cycle
